Reaction catalysed:
- Similar to pepsin, but also cleaves on either side of Asp and at Lys-|-Arg

Swiss-Prot proteins (4 in 2 organisms):
- Nepenthes distillatoria (Pitcher plant): P69476, P69477
- Nepenthes gracilis (Slender pitcher plant): nep1 (Q766C3), nep2 (Q766C2)

This is EC 3.4.23.12, nepenthesin.
Other names: Nepenthes aspartic proteinase
Class: Hydrolases (EC 3.-.-.-) > Acting on peptide bonds (peptidases) (EC 3.4.-.-) > Aspartic endopeptidases (EC 3.4.23.-)
Comments:
- From the insectivorous plants Nepenthes sp. (secretions) and Drosera peltata (ground-up leaves).
- Aspartic endopeptidases are probably present in many other plants, including lotus and sorghum.
- Formerly EC 3.4.99.4.
